Essential functions of mitochondrial dynamics in immune cells
The essential functions of mitochondrial dynamics in immune cells. Jia-Huan Xie, et al. Cell Mol Immunol. 2020 Jul;17(7):712-721. PMC7331746, F4

The role of mitochondrial dynamics in DCs and other immune cells. a Mitochondrial dynamics are involved in metabolic adaptations in the two main subsets of circulating DCs in human peripheral blood. In CD11c+ mDCs, mitochondrial fission mediated by DRP1 is essential for glycolysis. However, in pDCs, elongation of mitochondria mediated by MFN2 was observed, which is required for oxidative phosphorylation. b In NKT cells, activation and production of IFNγ and TNF were associated with mitochondrial fission via the RIPK-PGAM5-DRP1 pathway, which contributed to acute liver inflammation. c Upon LPS stimulation, human CD14+ monocytes showed enhanced microRNA-125b (miR-125b) activity followed by the downregulation of BIK and MTP18, which mediated mitochondrial fission and mitophagy related to rheumatoid arthritis. d Excessive mitochondrial fission in liver tumor-infiltrating NK cells was induced by hypoxia along with increased mTOR-Drp1 signaling, which reduced the antitumor activity of NK cells. In addition, in liver, NK cells outside tumors and peripheral NK cells had large, tubular mitochondria

Text mining of the figure suggests these Homo sapiens genes: MIR1256, CD14, BIK, PDC, MFN2, MTOR, TNF, RIPK3
